Organism: Helicobacter pylori HPAG1
Source: CollecTF

Targets (1):
- HPAG1_1003: site AAGAAAAGATTTACCAAAAAGTATTAAAAAATGATTACAATAC at NC_008086.1:1058473-1058515, EMSA, RNAse protection, Visual sequence inspection, PMID 19399190

Regulon: Fur regulon
Regulator gene: Q1CU85
